Pathway figure: IDH pathway and targets in acute leukemia
Paper: Evolving Treatment Strategies for Elderly Leukemia Patients with IDH Mutations. Michael J. Buege, et al. Cancers (Basel). 2018 Jun;10(6):187. PMC6025071, F1
Candidate Homo sapiens genes, from OCR of the figure and alias matching: IDH1, IDH2, BCL2, BAX

Caption: IDH pathway and targets in acute leukemia. IDH1/2 catalyze the conversion of isocitrate to α-KG. However, mutations in the catalytic active site of IDH1/2 causes increased affinity to NADPH and α-KG, leading to accumulation of the oncometabolite 2-HG. 2-HG accumulation has several detrimental effects at the cellular level, including hypermethylation of DNA, silencing in cell differentiation pathways (HOX, MAPK, WNT, TGFβ), and impaired metabolic regulation resulting in apoptosis and BCL2 dependence. Specific inhibitors including enasidenib and ivosidenib bind to mIDH1/2 with a greater affinity than isocitrate allowing normal cellular process to continue and decrease the amount of 2-HG production. Other promising agents work on the downstream effects of 2-HG accumulation, including hypomethylating agents (azacitidine and decitabine) restoring cellular differentiation, as well as venetoclax restoring metabolic regulation and apoptotic pathways. Abbreviations: IDH1 = isocitrate dehydrogenase 1, IDH2 = isocitrate dehydrogenase 2, IDH3 = isocitrate dehydrogenase 3, mIDH1 = mutated IDH1, mIDH2 = mutated IDH2, 2-HG = beta-hydroxyglutarate, α-KG = alpha-ketoglutarate, COX = cytochrome c oxidase, Me = methyl group, OH = hydroxyl group, BCL2 = B-cell lymphoma 2, BAX = BCL2 associated protein X, NADP/H = nicotinamide adenine dinucleotide phosphate, NAD/H = nicotinamide adenine dinucleotide.
